Organism: Bacillus subtilis 168
Source: SubtiWiki functional category

Genes and their functions:
- ribA (BSU_23260): riboflavin biosynthesis
   product: GTP cyclohydrolase II/ 3,4-dihydroxy-2-butanone 4-phosphate synthase
   EC: 3.5.4.25
   reaction: D-ribulose 5-phosphate => (2S)-2-hydroxy-3-oxobutyl phosphate + formate + H+ (according to UniProt); GTP + 3 H2O => 2,5-diamino-6-hydroxy-4-(5-phosphoribosylamino)-pyrimidine + diphosphate + formate + 2 H+ (according to UniProt)
   localization: cytoplasm [PMID 34474681]
- ribC (BSU_16670): FAD biosynthesis
   product: riboflavin kinase / FAD synthase
   EC: 2.7.1.26
   reaction: ATP + riboflavin => ADP + FMN + H+ (according to UniProt); ATP + FMN + H+ => diphosphate + FAD (according to UniProt)
   cofactors: FAD (according to UniProt)
   essential: yes
- ribD (BSU_23280): riboflavin biosynthesis
   product: 5-amino-6-(5-phosphoribosylamino)uracil reductase
   EC: 3.5.4.26
   reaction: 2,5-diamino-6-hydroxy-4-(5-phosphoribosylamino)-pyrimidine + H+ + H2O => 5-amino-6-(5-phospho-D-ribosylamino)uracil + NH4+ (according to UniProt); 5-amino-6-(5-phospho-D-ribitylamino)uracil + NADP+ => 5-amino-6-(5-phospho-D-ribosylamino)uracil + H+ + NADPH (according to UniProt)
   localization: cytoplasm [PMID 34474681]
- ribE (BSU_23270): riboflavin biosynthesis
   product: riboflavin synthase (alpha subunit)
   EC: 2.5.1.9
   reaction: 2 6,7-dimethyl-8-(1-D-ribityl)lumazine + H+ => 5-amino-6-(D-ribitylamino)uracil + riboflavin (according to UniProt)
   localization: cytoplasm [PMID 34474681]
- ribH (BSU_23250): riboflavin biosynthesis
   product: riboflavin synthase (beta subunit)
   EC: 2.5.1.9
   reaction: (2S)-2-hydroxy-3-oxobutyl phosphate + 5-amino-6-(D-ribitylamino)uracil => 6,7-dimethyl-8-(1-D-ribityl)lumazine + H+ + 2 H2O + phosphate (according to UniProt)
   modification: acetylyated on K29 by ribT [PMID 35495702]
   localization: cytoplasm [PMID 34474681]
- ribT (BSU_23240): acetylation of ribH
   product: ribH acetyltransferase
   reaction: acetylates ribH on K29 [PMID 35495702]
   localization: cytoplasm [PMID 35495702]
- ribU (BSU_23050): riboflavin uptake
   product: S protein of riboflavin ECF transporter
   localization: cell membrane (according to UniProt)
- ycsE (BSU_04040): dephosphorylation of the riboflavin precursor, 5-amino-6-ribitylamino-2,4(1H,3H)-pyrimidinedione 5'-phosphate
   product: 5'-nucleotidase
   reaction: dephosphorylation of the riboflavin precursor, 5-amino-6-ribitylamino-2,4(1H,3H)-pyrimidinedione 5'-phosphate [PMID 26316208]; 5-amino-6-(5-phospho-D-ribitylamino)uracil + H2O => 5-amino-6-(D-ribitylamino)uracil + phosphate (according to UniProt)
- yitU (BSU_11140): dephosphorylation of the riboflavin precursor, 5-amino-6-ribitylamino-2,4(1H,3H)-pyrimidinedione 5'-phosphate (minor activity)
   product: 5'-nucleotidase
   reaction: dephosphorylation of the riboflavin precursor, 5-amino-6-ribitylamino-2,4(1H,3H)-pyrimidinedione 5'-phosphate (minor activity) [PMID 26316208]; 5-amino-6-(5-phospho-D-ribitylamino)uracil + H2O => 5-amino-6-(D-ribitylamino)uracil + phosphate (according to UniProt)
- ywtE (BSU_35850): dephosphorylation of the riboflavin precursor, 5-amino-6-ribitylamino-2,4(1H,3H)-pyrimidinedione 5'-phosphate (minor activity)
   EC: 3.1.3.-
   reaction: dephosphorylation of the riboflavin precursor, 5-amino-6-ribitylamino-2,4(1H,3H)-pyrimidinedione 5'-phosphate [PMID 26316208]; 5-amino-6-(5-phospho-D-ribitylamino)uracil + H2O => 5-amino-6-(D-ribitylamino)uracil + phosphate (according to UniProt)

Category: Biosynthesis/ acquisition of riboflavin/ FAD

Parent categories: Metabolism > Additional metabolic pathways > Biosynthesis of cofactors
